Network: HCMV IE1-72 to transcription
KEGG network element N00389, Homo sapiens
Type: Pathogen

[Definition]
IE1-72 => NFKB

[Steps]
(1) IE1-72 (UL123) induces expression of NFKB (NFKB1+RELA).

[Perturbants]
- K22774 (IE1-72)  UL123; HCMV immediate-early protein 1

[Genes]
- NFKB1; nuclear factor kappa B subunit 1 (GeneID 4790)
- RELA; RELA proto-oncogene, NF-kB subunit (GeneID 5970)

[Network maps]
- TNF signaling (nt06516)
- Human cytomegalovirus (HCMV) (nt06167)

[Pathways]
- Human cytomegalovirus infection (hsa05163)

[Diseases]
- Cytomegalovirus infection (H00368)

[References]
- Yurochko AD et al. Human cytomegalovirus upregulates NF-kappa B activity by transactivating the NF-kappa B p105/p50 and p65 promoters. J Virol 69:5391-400 (1995) PMID:7636984
- Price P (ed). Manifestations of Cytomegalovirus Infection IntechOpen (2013) doi:10.5772/50832
- Michaelis M et al. The story of human cytomegalovirus and cancer: increasing evidence and open questions. Neoplasia 11:1-9 (2009) doi:10.1593/neo.81178
- Yurochko AD et al. Induction of the transcription factor Sp1 during human cytomegalovirus infection mediates upregulation of the p65 and p105/p50 NF-kappaB promoters. J Virol 71:4638-48 (1997) PMID:9151857
